EC 2.7.7.27: glucose-1-phosphate adenylyltransferase (BRENDA) (part 13 of 15)
Reaction: ATP + alpha-D-glucose 1-phosphate = diphosphate + ADP-glucose

Protein in Vigna radiata var. radiata: studied in [Preiss 1978]
Natural substrates and products in Vigna radiata var. radiata: ATP + alpha-D-glucose 1-phosphate <=> diphosphate + ADP-glucose (first unique reaction in synthesis of alpha-1,4-glucosidic linkage) [Preiss 1978]; ATP + alpha-D-glucose 1-phosphate <=> diphosphate + ADP-glucose (one of the main regulatory steps in starch biosynthesis in plants) [Preiss 1978]; ATP + alpha-D-glucose 1-phosphate <=> diphosphate + ADP-glucose (major regulated step in the bacterial glycogen biosynthesis pathway) [Preiss 1978]
Substrates and products in Vigna radiata var. radiata: ATP + alpha-D-glucose 1-phosphate <=> diphosphate + ADP-glucose [Preiss 1978]
Metals and ions in Vigna radiata var. radiata: Mg2+ (requirement) [Preiss 1978]
Activators (+) in Vigna radiata var. radiata: 1,6-Hexanediol bisphosphate (activation) [Preiss 1978]; 2-keto-3-deoxy phosphogluconate (activation) [Preiss 1978]; 2-oxobutyrate (slight activation, pyruvate analog) [Preiss 1978]; 3-phosphoglycerate (activation) [Preiss 1978]; 3-phosphoglycerate (pH-dependent) [Preiss 1978]; D-fructose 1,6-bisphosphate (allosteric activator) [Preiss 1978]; D-fructose 6-phosphate (activation) [Preiss 1978]; D-ribose 5-phosphate (D-fructose 6-phosphate analog) [Preiss 1978]; deoxyribose 5-phosphate (activation, D-fructose 6-phosphate analog) [Preiss 1978]; glyceraldehyde 3-phosphate [Preiss 1978]; Hydroxypyruvate (slight activation, pyruvate analog) [Preiss 1978]; NADPH [Preiss 1978]; phosphoenolpyruvate (activation) [Preiss 1978]; pyridoxal 5'-phosphate (activation) [Preiss 1978]; pyridoxal 5'-phosphate (allosteric activator) [Preiss 1978]; sedoheptulose 1,7-diphosphate (activation) [Preiss 1978]
Inhibitors (-) in Vigna radiata var. radiata: ADP (allosteric inhibitor; not) [Preiss 1978]; AMP (allosteric inhibitor; kinetics; not) [Preiss 1978]; phosphate (allosteric inhibitor; kinetics; plants, algae, cyanobacteriae) [Preiss 1978]; phosphoenolpyruvate [Preiss 1978]; trehalose phosphate [Preiss 1978]
KM in Vigna radiata var. radiata: kinetic study [Preiss 1978]; effect of activators on substrate kinetic parameters of bacterial enzymes [Preiss 1978]
Source tissue in Vigna radiata var. radiata: endosperm [Preiss 1978]; leaf [Preiss 1978]; seedling (mung bean) [Preiss 1978]

Protein in Magnetospirillum molischianum: studied in [Yung 1982, Yung 1981, Preiss 1978]
Natural substrates and products in Magnetospirillum molischianum: ATP + alpha-D-glucose 1-phosphate <=> diphosphate + ADP-glucose (first unique reaction in synthesis of alpha-1,4-glucosidic linkage) [Preiss 1978]; ATP + alpha-D-glucose 1-phosphate <=> diphosphate + ADP-glucose (one of the main regulatory steps in starch biosynthesis in plants) [Preiss 1978]; ATP + alpha-D-glucose 1-phosphate <=> diphosphate + ADP-glucose (major regulated step in the bacterial glycogen biosynthesis pathway) [Preiss 1978]
Substrates and products in Magnetospirillum molischianum: ATP + alpha-D-glucose 1-phosphate <=> diphosphate + ADP-glucose [Yung 1982, Yung 1981, Preiss 1978]
Metals and ions in Magnetospirillum molischianum: Mg2+ (requirement) [Yung 1982, Yung 1981, Preiss 1978]
Activators (+) in Magnetospirillum molischianum: D-fructose 6-phosphate (activation) [Yung 1982, Preiss 1978]; 1,6-Hexanediol bisphosphate (activation) [Preiss 1978]; 2-keto-3-deoxy phosphogluconate (activation) [Preiss 1978]; 2-oxobutyrate (slight activation, pyruvate analog) [Preiss 1978]; 3-phosphoglycerate (activation) [Preiss 1978]; 3-phosphoglycerate (pH-dependent) [Preiss 1978]; D-fructose 1,6-bisphosphate (allosteric activator) [Preiss 1978]; D-ribose 5-phosphate (D-fructose 6-phosphate analog) [Preiss 1978]; deoxyribose 5-phosphate (activation, D-fructose 6-phosphate analog) [Preiss 1978]; glyceraldehyde 3-phosphate [Preiss 1978]; Hydroxypyruvate (slight activation, pyruvate analog) [Preiss 1978]; NADPH [Preiss 1978]; phosphoenolpyruvate (activation) [Preiss 1978]; pyridoxal 5'-phosphate (activation) [Preiss 1978]; pyridoxal 5'-phosphate (allosteric activator) [Preiss 1978]; pyruvate (activation, kinetics) [Preiss 1978]; sedoheptulose 1,7-diphosphate (activation) [Preiss 1978]
Inhibitors (-) in Magnetospirillum molischianum: ADP (allosteric inhibitor; not) [Preiss 1978]; AMP (allosteric inhibitor; kinetics; not) [Preiss 1978]; phosphate (allosteric inhibitor; kinetics) [Preiss 1978]; phosphoenolpyruvate [Preiss 1978]; trehalose phosphate [Preiss 1978]
KM in Magnetospirillum molischianum: kinetic study [Preiss 1978]; effect of activators on substrate kinetic parameters of bacterial enzymes [Preiss 1978]
Purification in Magnetospirillum molischianum: partial [Preiss 1978]

Protein in Arachis hypogaea: peanut [Preiss 1978]
Natural substrates and products in Arachis hypogaea: ATP + alpha-D-glucose 1-phosphate <=> diphosphate + ADP-glucose (first unique reaction in synthesis of alpha-1,4-glucosidic linkage) [Preiss 1978]; ATP + alpha-D-glucose 1-phosphate <=> diphosphate + ADP-glucose (one of the main regulatory steps in starch biosynthesis in plants) [Preiss 1978]; ATP + alpha-D-glucose 1-phosphate <=> diphosphate + ADP-glucose (major regulated step in the bacterial glycogen biosynthesis pathway) [Preiss 1978]
Substrates and products in Arachis hypogaea: ATP + alpha-D-glucose 1-phosphate <=> diphosphate + ADP-glucose [Preiss 1978]
Metals and ions in Arachis hypogaea: Mg2+ (requirement) [Preiss 1978]
Activators (+) in Arachis hypogaea: 1,6-Hexanediol bisphosphate (activation) [Preiss 1978]; 2-keto-3-deoxy phosphogluconate (activation) [Preiss 1978]; 2-oxobutyrate (slight activation, pyruvate analog) [Preiss 1978]; 3-phosphoglycerate (activation) [Preiss 1978]; 3-phosphoglycerate (pH-dependent) [Preiss 1978]; D-fructose 1,6-bisphosphate (allosteric activator) [Preiss 1978]; D-fructose 6-phosphate (activation) [Preiss 1978]; D-ribose 5-phosphate (D-fructose 6-phosphate analog) [Preiss 1978]; deoxyribose 5-phosphate (activation, D-fructose 6-phosphate analog) [Preiss 1978]; glyceraldehyde 3-phosphate [Preiss 1978]; Hydroxypyruvate (slight activation, pyruvate analog) [Preiss 1978]; NADPH [Preiss 1978]; phosphoenolpyruvate (activation) [Preiss 1978]; pyridoxal 5'-phosphate (activation) [Preiss 1978]; pyridoxal 5'-phosphate (allosteric activator) [Preiss 1978]; sedoheptulose 1,7-diphosphate (activation) [Preiss 1978]
Inhibitors (-) in Arachis hypogaea: ADP (allosteric inhibitor; not) [Preiss 1978]; AMP (allosteric inhibitor; kinetics; not) [Preiss 1978]; phosphate (allosteric inhibitor; kinetics; plants, algae, cyanobacteriae) [Preiss 1978]; phosphoenolpyruvate [Preiss 1978]; trehalose phosphate [Preiss 1978]
KM in Arachis hypogaea: kinetic study [Preiss 1978]; effect of activators on substrate kinetic parameters of bacterial enzymes [Preiss 1978]
Source tissue in Arachis hypogaea: endosperm [Preiss 1978]; leaf [Preiss 1978]

Protein in Daucus carota: carrot [Preiss 1978]
Natural substrates and products in Daucus carota: ATP + alpha-D-glucose 1-phosphate <=> diphosphate + ADP-glucose (first unique reaction in synthesis of alpha-1,4-glucosidic linkage) [Preiss 1978]; ATP + alpha-D-glucose 1-phosphate <=> diphosphate + ADP-glucose (one of the main regulatory steps in starch biosynthesis in plants) [Preiss 1978]; ATP + alpha-D-glucose 1-phosphate <=> diphosphate + ADP-glucose (major regulated step in the bacterial glycogen biosynthesis pathway) [Preiss 1978]
Substrates and products in Daucus carota: ATP + alpha-D-glucose 1-phosphate <=> diphosphate + ADP-glucose [Preiss 1978]
Metals and ions in Daucus carota: Mg2+ (requirement) [Preiss 1978]
Activators (+) in Daucus carota: 1,6-Hexanediol bisphosphate (activation) [Preiss 1978]; 2-keto-3-deoxy phosphogluconate (activation) [Preiss 1978]; 2-oxobutyrate (slight activation, pyruvate analog) [Preiss 1978]; 3-phosphoglycerate (activation) [Preiss 1978]; 3-phosphoglycerate (pH-dependent) [Preiss 1978]; D-fructose 1,6-bisphosphate (allosteric activator) [Preiss 1978]; D-fructose 6-phosphate (activation) [Preiss 1978]; D-ribose 5-phosphate (D-fructose 6-phosphate analog) [Preiss 1978]; deoxyribose 5-phosphate (activation, D-fructose 6-phosphate analog) [Preiss 1978]; glyceraldehyde 3-phosphate [Preiss 1978]; Hydroxypyruvate (slight activation, pyruvate analog) [Preiss 1978]; NADPH [Preiss 1978]; phosphoenolpyruvate (activation) [Preiss 1978]; pyridoxal 5'-phosphate (activation) [Preiss 1978]; pyridoxal 5'-phosphate (allosteric activator) [Preiss 1978]; sedoheptulose 1,7-diphosphate (activation) [Preiss 1978]
Inhibitors (-) in Daucus carota: ADP (allosteric inhibitor; not) [Preiss 1978]; AMP (allosteric inhibitor; kinetics; not) [Preiss 1978]; phosphate (allosteric inhibitor; kinetics; plants, algae, cyanobacteriae) [Preiss 1978]; phosphoenolpyruvate [Preiss 1978]; trehalose phosphate [Preiss 1978]
KM in Daucus carota: kinetic study [Preiss 1978]; effect of activators on substrate kinetic parameters of bacterial enzymes [Preiss 1978]
Source tissue in Daucus carota: endosperm [Preiss 1978]; leaf [Preiss 1978]

Protein in Lactuca sativa: lettuce [Preiss 1978]
Natural substrates and products in Lactuca sativa: ATP + alpha-D-glucose 1-phosphate <=> diphosphate + ADP-glucose (first unique reaction in synthesis of alpha-1,4-glucosidic linkage) [Preiss 1978]; ATP + alpha-D-glucose 1-phosphate <=> diphosphate + ADP-glucose (one of the main regulatory steps in starch biosynthesis in plants) [Preiss 1978]; ATP + alpha-D-glucose 1-phosphate <=> diphosphate + ADP-glucose (major regulated step in the bacterial glycogen biosynthesis pathway) [Preiss 1978]
Substrates and products in Lactuca sativa: ATP + alpha-D-glucose 1-phosphate <=> diphosphate + ADP-glucose [Preiss 1978]
Metals and ions in Lactuca sativa: Mg2+ (requirement) [Preiss 1978]
Activators (+) in Lactuca sativa: 1,6-Hexanediol bisphosphate (activation) [Preiss 1978]; 2-keto-3-deoxy phosphogluconate (activation) [Preiss 1978]; 2-oxobutyrate (slight activation, pyruvate analog) [Preiss 1978]; 3-phosphoglycerate (activation) [Preiss 1978]; 3-phosphoglycerate (pH-dependent) [Preiss 1978]; D-fructose 1,6-bisphosphate (allosteric activator) [Preiss 1978]; D-fructose 6-phosphate (activation) [Preiss 1978]; D-ribose 5-phosphate (D-fructose 6-phosphate analog) [Preiss 1978]; deoxyribose 5-phosphate (activation, D-fructose 6-phosphate analog) [Preiss 1978]; glyceraldehyde 3-phosphate [Preiss 1978]; Hydroxypyruvate (slight activation, pyruvate analog) [Preiss 1978]; NADPH [Preiss 1978]; phosphoenolpyruvate (activation) [Preiss 1978]; pyridoxal 5'-phosphate (activation) [Preiss 1978]; pyridoxal 5'-phosphate (allosteric activator) [Preiss 1978]; sedoheptulose 1,7-diphosphate (activation) [Preiss 1978]
Inhibitors (-) in Lactuca sativa: ADP (allosteric inhibitor; not) [Preiss 1978]; AMP (allosteric inhibitor; kinetics; not) [Preiss 1978]; phosphate (allosteric inhibitor; kinetics; plants, algae, cyanobacteriae) [Preiss 1978]; phosphoenolpyruvate [Preiss 1978]; trehalose phosphate [Preiss 1978]
KM in Lactuca sativa: kinetic study [Preiss 1978]; effect of activators on substrate kinetic parameters of bacterial enzymes [Preiss 1978]
Source tissue in Lactuca sativa: endosperm [Preiss 1978]; leaf [Preiss 1978]

Protein in Micrococcus luteus: studied in [Preiss 1978]
Natural substrates and products in Micrococcus luteus: ATP + alpha-D-glucose 1-phosphate <=> diphosphate + ADP-glucose (first unique reaction in synthesis of alpha-1,4-glucosidic linkage) [Preiss 1978]; ATP + alpha-D-glucose 1-phosphate <=> diphosphate + ADP-glucose (one of the main regulatory steps in starch biosynthesis in plants) [Preiss 1978]; ATP + alpha-D-glucose 1-phosphate <=> diphosphate + ADP-glucose (major regulated step in the bacterial glycogen biosynthesis pathway) [Preiss 1978]
Substrates and products in Micrococcus luteus: ATP + alpha-D-glucose 1-phosphate <=> diphosphate + ADP-glucose [Preiss 1978]
Metals and ions in Micrococcus luteus: Mg2+ (requirement) [Preiss 1978]
Activators (+) in Micrococcus luteus: 1,6-Hexanediol bisphosphate (activation) [Preiss 1978]; 2-keto-3-deoxy phosphogluconate (activation) [Preiss 1978]; 2-oxobutyrate (slight activation, pyruvate analog) [Preiss 1978]; 3-phosphoglycerate (activation) [Preiss 1978]; 3-phosphoglycerate (pH-dependent) [Preiss 1978]; D-fructose 1,6-bisphosphate (allosteric activator) [Preiss 1978]; D-fructose 6-phosphate (activation) [Preiss 1978]; D-ribose 5-phosphate (D-fructose 6-phosphate analog) [Preiss 1978]; deoxyribose 5-phosphate (activation, D-fructose 6-phosphate analog) [Preiss 1978]; glyceraldehyde 3-phosphate [Preiss 1978]; Hydroxypyruvate (slight activation, pyruvate analog) [Preiss 1978]; NADPH [Preiss 1978]; phosphoenolpyruvate (activation) [Preiss 1978]; pyridoxal 5'-phosphate (activation) [Preiss 1978]; pyridoxal 5'-phosphate (allosteric activator) [Preiss 1978]; sedoheptulose 1,7-diphosphate (activation) [Preiss 1978]
Inhibitors (-) in Micrococcus luteus: ADP (allosteric inhibitor; not) [Preiss 1978]; AMP (allosteric inhibitor; kinetics; not) [Preiss 1978]; phosphate (allosteric inhibitor; kinetics) [Preiss 1978]; phosphoenolpyruvate [Preiss 1978]; trehalose phosphate [Preiss 1978]
KM in Micrococcus luteus: kinetic study [Preiss 1978]; effect of activators on substrate kinetic parameters of bacterial enzymes [Preiss 1978]
Source tissue in Micrococcus luteus: endosperm [Preiss 1978]; leaf [Preiss 1978]

Protein in Tetradesmus obliquus: green alga [Preiss 1978]
Natural substrates and products in Tetradesmus obliquus: ATP + alpha-D-glucose 1-phosphate <=> diphosphate + ADP-glucose (first unique reaction in synthesis of alpha-1,4-glucosidic linkage) [Preiss 1978]; ATP + alpha-D-glucose 1-phosphate <=> diphosphate + ADP-glucose (one of the main regulatory steps in starch biosynthesis in plants) [Preiss 1978]; ATP + alpha-D-glucose 1-phosphate <=> diphosphate + ADP-glucose (major regulated step in the bacterial glycogen biosynthesis pathway) [Preiss 1978]
Substrates and products in Tetradesmus obliquus: ATP + alpha-D-glucose 1-phosphate <=> diphosphate + ADP-glucose [Preiss 1978]
Metals and ions in Tetradesmus obliquus: Mg2+ (requirement) [Preiss 1978]
Activators (+) in Tetradesmus obliquus: 1,6-Hexanediol bisphosphate (activation) [Preiss 1978]; 2-keto-3-deoxy phosphogluconate (activation) [Preiss 1978]; 2-oxobutyrate (slight activation, pyruvate analog) [Preiss 1978]; 3-phosphoglycerate (activation) [Preiss 1978]; 3-phosphoglycerate (pH-dependent) [Preiss 1978]; D-fructose 1,6-bisphosphate (allosteric activator) [Preiss 1978]; D-fructose 6-phosphate (activation) [Preiss 1978]; D-ribose 5-phosphate (D-fructose 6-phosphate analog) [Preiss 1978]; deoxyribose 5-phosphate (activation, D-fructose 6-phosphate analog) [Preiss 1978]; glyceraldehyde 3-phosphate [Preiss 1978]; Hydroxypyruvate (slight activation, pyruvate analog) [Preiss 1978]; NADPH [Preiss 1978]; phosphoenolpyruvate (activation) [Preiss 1978]; pyridoxal 5'-phosphate (activation) [Preiss 1978]; pyridoxal 5'-phosphate (allosteric activator) [Preiss 1978]; sedoheptulose 1,7-diphosphate (activation) [Preiss 1978]
Inhibitors (-) in Tetradesmus obliquus: ADP (allosteric inhibitor; not) [Preiss 1978]; AMP (allosteric inhibitor; kinetics; not) [Preiss 1978]; phosphate (allosteric inhibitor; kinetics; plants, algae, cyanobacteriae) [Preiss 1978]; phosphoenolpyruvate [Preiss 1978]; trehalose phosphate [Preiss 1978]
KM in Tetradesmus obliquus: kinetic study [Preiss 1978]; effect of activators on substrate kinetic parameters of bacterial enzymes [Preiss 1978]
Source tissue in Tetradesmus obliquus: endosperm [Preiss 1978]; leaf [Preiss 1978]

Protein in Ostreococcus tauri: studied in [Kuhn 2009, Kuhn 2013]
Natural substrates and products in Ostreococcus tauri: ATP + alpha-D-glucose 1-phosphate -> diphosphate + ADP-glucose [Kuhn 2009]
Cofactors in Ostreococcus tauri: ATP [Kuhn 2009]
Metals and ions in Ostreococcus tauri: Mg2+ [Kuhn 2009]
Activators (+) in Ostreococcus tauri: 3-phosphoglycerate [Kuhn 2009]; 3-phosphoglycerate (activation kinetics. Wild-type tetramer, 50% of the maximal velocity at 0.54 mM. Tetramer carrying mutation D148A in small subunit, 50% of the maximal velocity at 0.003 mM. Tetramer carrying mutation D171A in large subunit, 50% of the maximal velocity at 0.067 mM) [Kuhn 2013]; fructose 1,6-bisphosphate (activation kinetics. Wild-type tetramer, 50% of the maximal velocity at 1.1 mM. Tetramer carrying mutation D148A in small subunit, 50% of the maximal velocity at 8.2 mM. Tetramer carrying mutation D171A in large subunit, 50% of the maximal velocity at 1.5 mM) [Kuhn 2013]; fructose 6-phosphate (activation kinetics. Wild-type tetramer, 50% of the maximal velocity at 15 mM. Tetramer carrying mutation D148A in small subunit, 50% of the maximal velocity at 0.74 mM. Tetramer carrying mutation D171A in large subunit, 50% of the maximal velocity at 2.9 mM) [Kuhn 2013]; glucose 6-phosphate (activation kinetics. Wild-type tetramer, 50% of the maximal velocity at 75 mM. Tetramer carrying mutation D148A in small subunit, 50% of the maximal velocity at 65 mM. Tetramer carrying mutation D171A in large subunit, 50% of the maximal velocity at 3.1 mM) [Kuhn 2013]
Inhibitors (-) in Ostreococcus tauri: phosphate [Kuhn 2009]
Function in Ostreococcus tauri: physiological function (ADP-glucose pyrophosphorylase controls starch synthesis in plants) [Kuhn 2009]
Variants in Ostreococcus tauri: OtaL_D171A (mutant subunit L) [Kuhn 2009]; OtaL_K224R (mutant subunit L) [Kuhn 2009]; OtaS_D148A (mutant subunit S) [Kuhn 2009]; OtaS_D148A/K201R (double mutant subunit S) [Kuhn 2009]; OtaS_K201R (mutant subunit S) [Kuhn 2009]
Subunits in Ostreococcus tauri: heterotetramer (the enzyme includes two distinct S and L homologous subunits, S2L2 or alpha2beta2) [Kuhn 2009]
Molecular weight in Ostreococcus tauri: 50000 Da (S subunit, determined by SDS-PAGE) [Kuhn 2009]; 52000 Da (L subunit, determined by SDS-PAGE) [Kuhn 2009]; 204000 Da (heterotetramer, S2L2, calculated) [Kuhn 2009]; 222000 Da (heterotetramer, S2L2, determined by gel filtration) [Kuhn 2009]
pH optimum in Ostreococcus tauri: 8 (activity assay) [Kuhn 2009]
Temperature optimum in Ostreococcus tauri: 37 °C (activity assay) [Kuhn 2009]
Cloning in Ostreococcus tauri: the S and L subunit genes are inserted into the pSC-B vector using the StrataClone Blunt PCR cloning kit, S ann L subunits are subcloned into pMAB5 and pMAB6 expression vectors, respectively, for expression in Escherichia coli AC7OR1-504 cells [Kuhn 2009]
Purification in Ostreococcus tauri: using a DEAE-Sepharose Fast Flow weak anion exchange and a Source 15Q 4.6/100 PE strong anion exchange column, and a Resource PHE 1-ml HIC hydrophobic column [Kuhn 2009]
Names used in Ostreococcus tauri: ADP-Glc PPase [Kuhn 2009]; ADP-glucose pyrophosphorylase [Kuhn 2009]; OtaL (Ostreococcus tauri ADP-glucose pyrophosphorylase subunit L) [Kuhn 2009]; OtaS (Ostreococcus tauri ADP-glucose pyrophosphorylase subunit S) [Kuhn 2009]

Protein in Nitrosomonas europaea: glgC (Q82T88) [Machtey 2012]
Substrates and products in Nitrosomonas europaea: ATP + alpha-D-glucose 1-phosphate <=> diphosphate + ADP-glucose (the catalytic efficiency for ATP is not dependent upon the divalent metal ion) [Machtey 2012]; ATP + alpha-D-mannose 1-phosphate <=> diphosphate + ADP-mannose (the catalytic efficiency with glucose 1-phosphate is at least one order of magnitude higher than that with mannose 1-phosphate) [Machtey 2012]; enzyme is able to accept UTP, CTP, dTTP and GTP with catalytic efficiencies below 1% of that with ATP [Machtey 2012]
Metals and ions in Nitrosomonas europaea: Cd2+ (S0.5 value 0.74 mM in direction of synthesis of ADP-glucose) [Machtey 2012]; Co2+ (S0.5 value 0.46 mM in direction of synthesis of ADP-glucose) [Machtey 2012]; Mg2+ (S0.5 value above 40 mM in direction of synthesis of ADP-glucose) [Machtey 2012]; Mn2+ (S0.5 value 1.37 mM in direction of synthesis of ADP-glucose) [Machtey 2012]
Activators (+) in Nitrosomonas europaea: oxaloacetate [Machtey 2012]; phosphoenolpyruvate [Machtey 2012]; pyruvate [Machtey 2012]
Inhibitors (-) in Nitrosomonas europaea: AMP [Machtey 2012]
KM in Nitrosomonas europaea: 0.11 mM for alpha-D-glucose 1-phosphate (pH 8.0, 37°C, presence of Mg2+) [Machtey 2012]; 0.13 mM for alpha-D-glucose 1-phosphate (pH 8.0, 37°C, presence of Co2+) [Machtey 2012]; 0.13 mM for alpha-D-glucose 1-phosphate (pH 8.0, 37°C, presence of Mn2+) [Machtey 2012]; 0.72 mM for alpha-D-glucose 1-phosphate (pH 8.0, 37°C, presence of Cd2+) [Machtey 2012]
Specific activity in Nitrosomonas europaea: 20 µmol/min/mg (pH 8.0, 37°C) [Machtey 2012]
Subunits in Nitrosomonas europaea: tetramer (4 * 49200, calculated, 4 * 49000, SDS-PAGE) [Machtey 2012]
Molecular weight in Nitrosomonas europaea: 49000 Da (4 * 49200, calculated, 4 * 49000, SDS-PAGE) [Machtey 2012]; 49200 Da (4 * 49200, calculated, 4 * 49000, SDS-PAGE) [Machtey 2012]; 200000 Da (gel filtration) [Machtey 2012]
pH optimum in Nitrosomonas europaea: 9 [Machtey 2012]
pI in Nitrosomonas europaea: 5.8 (calculated) [Machtey 2012]
pH stability in Nitrosomonas europaea: 4.8-9.1 (stable for 30 min at 37°C) [Machtey 2012]
Thermal stability in Nitrosomonas europaea: 50 °C (fully active between 0°C and 50°C for 15 min) [Machtey 2012]
Cloning in Nitrosomonas europaea: expression in Escherichia coli [Machtey 2012]
Purification in Nitrosomonas europaea: recombinant protein [Machtey 2012]
Names used in Nitrosomonas europaea: GlgC [Machtey 2012]

Protein in Thermus caldophilus: GK-24 [Ko 1996]; studied in [Sohn 2006]
Substrates and products in Thermus caldophilus: ATP + alpha-D-glucose 1-phosphate <=> diphosphate + ADP-glucose (not: ITP) [Ko 1996]; ATP + alpha-D-glucose 1-phosphate <=> diphosphate + ADP-glucose (no substrate are GTP, dATP, CTP) [Ko 1996]; ATP + alpha-D-glucose 1-phosphate <=> diphosphate + ADP-glucose (no substrate is UTP) [Ko 1996]
Metals and ions in Thermus caldophilus: Mg2+ (requirement) [Ko 1996]; Co2+ and Mn2+ are able to replace Mg2+, but not as effective as Mg2+ [Ko 1996]
Activators (+) in Thermus caldophilus: 3-phosphoglycerate (minimal activation) [Ko 1996]; D-fructose 1,6-bisphosphate (the most effective activator) [Ko 1996]; D-fructose 6-phosphate [Ko 1996]; D-glucose 6-phosphate [Ko 1996]; Phenylglyoxal (activation at pH 7) [Ko 1996]
Inhibitors (-) in Thermus caldophilus: ADP [Ko 1996]; AMP [Ko 1996]; phosphate [Ko 1996]
KM in Thermus caldophilus: 1.9 mM for ATP (pH 7.6, 75°C) [Ko 1996]; 4.2 mM for alpha-D-glucose 1-phosphate (pH 7.6, 75°C) [Ko 1996]
Specific activity in Thermus caldophilus: 161.7 µmol/min/mg [Ko 1996]
Variants in Thermus caldophilus: H145G (mutant shows UDP-glucose pyrophosphorylase activity) [Sohn 2006]; H145G/A325V (mutant shows UDP-N-acetylglucose pyrophosphorylase activity. Residue A325 is associated with sugar binding) [Sohn 2006]
Subunits in Thermus caldophilus: homotetramer (4 * 52000, SDS-PAGE) [Ko 1996]
Molecular weight in Thermus caldophilus: amino acid composition and comparison [Ko 1996]; 52000 Da (4 * 52000, SDS-PAGE) [Ko 1996]; 230000 Da (gel filtration) [Ko 1996]
Temperature optimum in Thermus caldophilus: 73 °C [Ko 1996]
Thermal stability in Thermus caldophilus: 95 °C (30 min, 50% loss of activity) [Ko 1996]

Protein in Rhodococcus jostii: glgC (Q0S3Y4) [Cereijo 2016]
Substrates and products in Rhodococcus jostii: ATP + alpha-D-glucose 1-phosphate -> diphosphate + ADP-glucose [Cereijo 2016]
Activators (+) in Rhodococcus jostii: D-fructose 6-phosphate (A0.5 value 2.2 mM, Hill coefficient 1.7) [Cereijo 2016]; D-glucose 6-phosphate (A0.5 value 0.09 mM, Hill coefficient 2.2) [Cereijo 2016]; D-mannose 6-phosphate (A0.5 value 0.06 mM, Hill coefficient 2.9) [Cereijo 2016]; D-ribose 5-phosphate (A0.5 value 4.0 mM, Hill coefficient 1.8) [Cereijo 2016]; phosphoenolpyruvate (A0.5 value 0.3 mM, Hill coefficient 1.2) [Cereijo 2016]
KM in Rhodococcus jostii: 0.07 mM for alpha-D-glucose 1-phosphate (hyperbolic behavior, Hill coefficient 1.3, presence of mannose 6-phosphate, pH 8.0, 37°C) [Cereijo 2016]; 0.09 mM for alpha-D-glucose 1-phosphate (hyperbolic behavior, Hill coefficient 1.1, presence of glucose 6-phosphate, pH 8.0, 37°C) [Cereijo 2016]; 0.15 mM for ATP (hyperbolic behavior, Hill coefficient 1.3, presence of mannose 6-phosphate, pH 8.0, 37°C) [Cereijo 2016]; 0.16 mM for alpha-D-glucose 1-phosphate (hyperbolic behavior, Hill coefficient 0.7, presence of fructose 6-phosphate, pH 8.0, 37°C) [Cereijo 2016]; 0.17 mM for alpha-D-glucose 1-phosphate (hyperbolic behavior, Hill coefficient 0.8, presence of phosphoenolpyruvate, pH 8.0, 37°C) [Cereijo 2016]; 0.24 mM for ATP (hyperbolic behavior, Hill coefficient 1.6, presence of glucose 6-phosphate, pH 8.0, 37°C) [Cereijo 2016]; 0.4 mM for alpha-D-glucose 1-phosphate (hyperbolic behavior, Hill coefficient 0.6, presence of ribose 5-phosphate, pH 8.0, 37°C) [Cereijo 2016]; 0.4 mM for ATP (hyperbolic behavior, Hill coefficient 1.4, presence of phosphoenolpyruvate, pH 8.0, 37°C) [Cereijo 2016]; 0.5 mM for ATP (hyperbolic behavior, Hill coefficient 1.1, presence of fructose 6-phosphate, pH 8.0, 37°C) [Cereijo 2016]; 0.5 mM for ATP (hyperbolic behavior, Hill coefficient 1.3, presence of ribose 5-phosphate, pH 8.0, 37°C) [Cereijo 2016]; 1.2 mM for ATP (hyperbolic behavior, Hill coefficient 1.2, pH 8.0, 37°C) [Cereijo 2016]; 1.8 mM for alpha-D-glucose 1-phosphate (hyperbolic behavior, Hill coefficient 0.9, pH 8.0, 37°C) [Cereijo 2016]
Subunits in Rhodococcus jostii: homotetramer (4 * 43850, calculated and SDS-PAGE) [Cereijo 2016]
Molecular weight in Rhodococcus jostii: 190000 Da (gel filtration) [Cereijo 2016]
Storage in Rhodococcus jostii: -80°C, 50 mM HEPES pH 8.0, 0.5 mM dithiothreitol, 0.1 mM EDTA, 20% w/v sucrose, stable for 12 months [Cereijo 2016]
Cloning in Rhodococcus jostii: expression in Escherichia coli [Cereijo 2016]
Names used in Rhodococcus jostii: GlgC [Cereijo 2016]

Protein in Edwardsiella tarda: studied in [Yung 1984]
Natural substrates and products in Edwardsiella tarda: ATP + alpha-D-glucose 1-phosphate <=> diphosphate + ADP-glucose (major regulated step in the bacterial glycogen biosynthesis pathway) [Yung 1984]
Substrates and products in Edwardsiella tarda: ATP + alpha-D-glucose 1-phosphate <=> diphosphate + ADP-glucose (specific for ATP) [Yung 1984]
Activators (+) in Edwardsiella tarda: 1,6-Hexanediol bisphosphate (activation) [Yung 1984]; 2-phospho-D-glycerate (no activation) [Yung 1984]; 3-phosphoglycerate (activation) [Yung 1984]; 3-phosphoglycerate (no activation) [Yung 1984]; ADP (no activation) [Yung 1984]; AMP (no activation) [Yung 1984]; D-fructose 1,6-bisphosphate (one of the most effective activators) [Yung 1984]; D-fructose 6-phosphate (activation) [Yung 1984]; D-glucose 6-phosphate (no activation) [Yung 1984]; dihydroxyacetone phosphate (no activation) [Yung 1984]; NADPH (activation) [Yung 1984]; NADPH (one of the most effective activators) [Yung 1984]; phosphoenolpyruvate (activation) [Yung 1984]; pyridoxal 5'-phosphate (activation) [Yung 1984]; pyridoxal 5'-phosphate (one of the most effective activators, less effective for Enterobacter hafniae) [Yung 1984]; sedoheptulose 1,7-diphosphate (activation) [Yung 1984]
Inhibitors (-) in Edwardsiella tarda: ADP [Yung 1984]; AMP [Yung 1984]; phosphate [Yung 1984]
KM in Edwardsiella tarda: the allosteric properties of Enterobacter hafniae are distinctly different from other bacteria of the genus Enterobacter [Yung 1984]

Protein in Klebsiella pneumoniae / Salmonella enterica subsp. enterica serovar Enteritidis: studied in [Yung 1984]
Natural substrates and products in Klebsiella pneumoniae / Salmonella enterica subsp. enterica serovar Enteritidis: ATP + alpha-D-glucose 1-phosphate <=> diphosphate + ADP-glucose (major regulated step in the bacterial glycogen biosynthesis pathway) [Yung 1984]
Substrates and products in Klebsiella pneumoniae / Salmonella enterica subsp. enterica serovar Enteritidis: ATP + alpha-D-glucose 1-phosphate <=> diphosphate + ADP-glucose (specific for ATP) [Yung 1984]
Activators (+) in Klebsiella pneumoniae / Salmonella enterica subsp. enterica serovar Enteritidis: 1,6-Hexanediol bisphosphate (activation) [Yung 1984]; 2-phospho-D-glycerate (no activation) [Yung 1984]; 3-phosphoglycerate (activation) [Yung 1984]; 3-phosphoglycerate (no activation) [Yung 1984]; ADP (no activation) [Yung 1984]; AMP (no activation) [Yung 1984]; D-fructose 1,6-bisphosphate (one of the most effective activators) [Yung 1984]; D-fructose 6-phosphate (activation) [Yung 1984]; D-glucose 6-phosphate (no activation) [Yung 1984]; dihydroxyacetone phosphate (no activation) [Yung 1984]; NADPH (activation) [Yung 1984]; NADPH (one of the most effective activators) [Yung 1984]; phosphoenolpyruvate (activation) [Yung 1984]; pyridoxal 5'-phosphate (activation) [Yung 1984]; pyridoxal 5'-phosphate (one of the most effective activators, less effective for Enterobacter hafniae) [Yung 1984]; sedoheptulose 1,7-diphosphate (activation) [Yung 1984]
Inhibitors (-) in Klebsiella pneumoniae / Salmonella enterica subsp. enterica serovar Enteritidis: ADP [Yung 1984]; AMP [Yung 1984]; phosphate [Yung 1984]

Protein in Streptomyces coelicolor: glgC (P72394) [Asencion Diez 2012]
Substrates and products in Streptomyces coelicolor: ATP + alpha-D-glucose 1-phosphate <=> diphosphate + ADP-glucose (enzyme is specific for ATP and reaches similar activities in the directions of ADP-glucose synthesis or diphosphorolysis) [Asencion Diez 2012]; diphosphate + ADP-glucose <=> ATP + alpha-D-glucose 1-phosphate (enzyme reaches similar activities in the directions of ADP-glucose synthesis or diphosphorolysis) [Asencion Diez 2012]
Metals and ions in Streptomyces coelicolor: Mg2+ (required. Km value in both directions of catalysis about 1.8 mM) [Asencion Diez 2012]
Activators (+) in Streptomyces coelicolor: D-fructose 6-phosphate (2 mM, 21fold activation) [Asencion Diez 2012]; D-glucose 6-phosphate (2 mM, 33fold activation) [Asencion Diez 2012]; D-mannose 6-phosphate (2 mM, 12fold activation) [Asencion Diez 2012]; D-ribose 5-phosphate (2 mM, 7fold activation) [Asencion Diez 2012]; phosphoenolpyruvate (2 mM, 14fold activation) [Asencion Diez 2012]; pyruvate (2 mM, 3fold activation) [Asencion Diez 2012]
Inhibitors (-) in Streptomyces coelicolor: NADPH [Asencion Diez 2012]; phosphate [Asencion Diez 2012]
KM in Streptomyces coelicolor: 0.35 mM for diphosphate (pH 8.0, 37°C) [Asencion Diez 2012]; 0.37 mM for alpha-D-glucose 1-phosphate (pH 8.0, 37°C) [Asencion Diez 2012]; 0.39 mM for ATP (pH 8.0, 37°C) [Asencion Diez 2012]; 2.1 mM for ADP-glucose (pH 8.0, 37°C) [Asencion Diez 2012]
Subunits in Streptomyces coelicolor: tetramer (4 * 42700, calculated and SDS-PAGE) [Asencion Diez 2012]
Molecular weight in Streptomyces coelicolor: 42700 Da (4 * 42700, calculated and SDS-PAGE) [Asencion Diez 2012]; 180000 Da (gel filtration) [Asencion Diez 2012]
Cloning in Streptomyces coelicolor: expression in Escherichia coli [Asencion Diez 2012]
Names used in Streptomyces coelicolor: GlgC [Asencion Diez 2012]

References:
[Yung 1984] Yung, S.G.; Paule, M.; Beggs, R.; Greenberg, E.; Preiss, J. Biosynthesis of bacterial glycogen: characterization of adenosine diphosphate glucose synthetases from Enterobacter hafniae and Aeromonas hydrophila (1984), Arch. Microbiol., 138, 1-8.
[Yung 1982] Yung, S.G.; Preiss, J. Biosynthesis of bacterial glycogen: purification and structural and immunological properties of Rhodopseudomonas sphaeroides ADPglucose synthetase (1982), J. Bacteriol., 151, 742-749.
[Yung 1981] Yung, S.G.; Preiss, J. Biosynthesis of bacterial glycogen: purification and structural properties of Rhodospirillum tenue adenosine diphosphate glucose synthetase (1981), J. Bacteriol., 147, 101-109.
[Preiss 1978] Preiss, J. Regulation of adenosine diphosphate glucose pyrophosphorylase (1978), Adv. Enzymol. Relat. Areas Mol. Biol., 46, 317-381.
[Ko 1996] Ko, J.H.; Kim, C.H.; Lee, D.S.; Kim, Y.S. Purification and characterization of a thermostable ADP-glucose pyrophosphorylase from Thermus caldophilus GK-24 (1996), Biochem. J., 319, 977-983.
[Sohn 2006] Sohn, H.; Kim, Y.S.; Jin, U.H.; Suh, S.J.; Lee, S.C.; Lee, D.S.; Ko, J.H.; Kim, C.H. Alteration of the substrate specificity of Thermus caldophilus ADP-glucose pyrophosphorylase by random mutagenesis through error-prone polymerase chain reaction (2006), Glycoconj. J., 23, 619-625.
[Kuhn 2009] Kuhn, M.L.; Falaschetti, C.A.; Ballicora, M.A. Ostreococcus tauri ADP-glucose pyrophosphorylase reveals alternative paths for the evolution of subunit roles (2009), J. Biol. Chem., 284, 34092-34102.
[Asencion Diez 2012] Asencion Diez, M.D.; Peiru, S.; Demonte, A.M.; Gramajo, H.; Iglesias, A.A. Characterization of recombinant UDP- and ADP-glucose pyrophosphorylases and glycogen synthase to elucidate glucose-1-phosphate partitioning into oligo- and polysaccharides in Streptomyces coelicolor (2012), J. Bacteriol., 194, 1485-1493.
[Kuhn 2013] Kuhn, M.; Figueroa, C.; Iglesias, A.; Ballicora, M. The ancestral activation promiscuity of ADP-glucose pyrophosphorylases from oxygenic photosynthetic organisms (2013), BMC Evol. Biol., 13, 51.
[Machtey 2012] Machtey, M.; Kuhn, M.L.; Flasch, D.A.; Aleanzi, M.; Ballicora, M.A.; Iglesias, A.A. Insights into glycogen metabolism in chemolithoautotrophic bacteria from distinctive kinetic and regulatory properties of ADP-glucose pyrophosphorylase from Nitrosomonas europaea (2012), J. Bacteriol., 194, 6056-6065.
[Cereijo 2016] Cereijo, A.; Asencion Diez, M.; Dávila Costa, J.; Alvarez, H.; Iglesias, A. On the kinetic and allosteric regulatory properties of the ADP-glucose pyrophosphorylase from Rhodococcus jostii: An approach to evaluate glycogen metabolism in oleaginous bacteria (2016), Front. Microbiol., 7, 830.